Organism: Methanospirillum hungatei JF-1 (strain ATCC 27890 / DSM 864 / NBRC 100397 / JF-1)

Member: 3-phosphoshikimate 1-carboxyvinyltransferase, gene aroA (Mhun_1031), UniProt Q2FQ54, EC 2.5.1.19
  3-phosphoshikimate + phosphoenolpyruvate => 5-O-(1-carboxyvinyl)-3-phosphoshikimate + phosphate [RHEA:21256]
  Location: Cytoplasm
  Evidence for the pathway: by sequence model

Sub-pathway: chorismate from D-erythrose 4-phosphate and phosphoenolpyruvate
Step 3 of 7: 3-dehydroquinate dehydratase, gene aroD (Mhun_0979), UniProt Q2FQV3, EC 4.2.1.10
  3-dehydroquinate = 3-dehydroshikimate + H2O [RHEA:21096]
  Evidence for the pathway: by sequence model

Pathway: chorismate biosynthesis (metabolic intermediate biosynthesis) in Methanospirillum hungatei JF-1 (strain ATCC 27890 / DSM 864 / NBRC 100397 / JF-1).
